Glycosides
Homo sapiens, Comparative Toxicogenomics Database, MeSH D006027

Effects on cell and tissue processes:
- [epigallocatechin gallate affects regulation of cellular metabolic process] which results in decreased abundance of Glycosides, in HT29 Cells (PMID 32512070)
